Organism: Escherichia coli (strain K12)

Sub-pathway: S-methyl-5-thio-alpha-D-ribose 1-phosphate from S-methyl-5'-thioadenosine (hydrolase route)
Step 1 of 2: 5'-methylthioadenosine/S-adenosylhomocysteine nucleosidase, gene mtnN (b0159), UniProt P0AF12, EC 3.2.2.9
  S-adenosyl-L-homocysteine + H2O = S-(5-deoxy-D-ribos-5-yl)-L-homocysteine + adenine [RHEA:17805] PMID:16101288, PMID:3911944
  S-methyl-5'-thioadenosine + H2O = 5-(methylsulfanyl)-D-ribose + adenine [RHEA:13617] PMID:16101288, PMID:3911944
  5'-deoxyadenosine + H2O => 5-deoxy-D-ribose + adenine [RHEA:29859] PMID:15911379
  Regulation: Strongly inhibited by aryl-substituted MTA analogs, alkyl-substituted MTA analogs, 5'-methylthioformycin, 5'-chloroformycin, S-formycinylhomocysteine, 5'-methylthiotubercidin, S-tubercidinylhomocysteine and S-8-aza-adenosylhomocysteine. Poorly inhibited by 5'-isobutylthioinosine, 5'-n-butylthioinosine, 5'-methylthio-3-deaza-adenosine, 5'-isobutylthio-3-deaza-adenosine, S-n-6-methyl-3-deaza-adenosylhomocysteine, S-adenosylhomocysteine sulphoxide and Sinefungin.
  Evidence for the pathway: by sequence model

Pathway: L-methionine biosynthesis via salvage pathway (amino-acid biosynthesis) in Escherichia coli (strain K12).
